Dolichyl phosphate D-mannose (cpd12407) in ModelSEED biochemistry

formula C31H54O9P, charge -1, mass 465.0

Synonyms: Dolichyl D-mannosyl phosphate

KEGG C03862, G10617; BiGG dolmanp

Formed in:
- GDP-mannose + Dolichyl phosphate <=> GDP + Dolichyl phosphate D-mannose (rxn05918, EC 2.4.1.83)
- GDP-mannose [inside] + Dolichyl phosphate [inside] <=> GDP [inside] + Dolichyl phosphate D-mannose [outside] (rxn09510)
Consumed in:
- Protein + Dolichyl phosphate D-mannose <=> H+ + Dolichyl phosphate + O-D-Mannosylprotein (rxn06575, EC 2.4.1.109)
- Dolichyl phosphate D-mannose + (alpha-D-Mannosyl)8-beta-D-mannosyl- diacetylchitobiosyldiphosphodolichol <=> Dolichyl phosphate + (alpha-D-Mannosyl)9-beta-D-mannosyl- diacetylchitobiosyldiphosphodolichol (rxn06835)
- Dolichyl phosphate D-mannose <=> H+ + Dolichyl phosphate + Mannan (rxn09511)
- H2O + Dolichyl phosphate D-mannose <=> H+ + D-Mannose + Dolichyl phosphate (rxn11553, EC 3.1.4.49)
- Protein serine + Dolichyl phosphate D-mannose <=> H+ + Dolichyl phosphate + O-D-Mannosylprotein (rxn11590, EC 2.4.1.109)
- H2O + Dolichyl phosphate D-mannose <=> H+ + Dolichyl phosphate + alpha-D-Mannose (rxn15177, EC 3.1.4.49)
- H2O + Dolichyl phosphate D-mannose <=> H+ + beta-D-Mannose + Dolichyl phosphate (rxn15178, EC 3.1.4.49)
- Dolichyl phosphate D-mannose + G00145 <=> Dolichyl phosphate + G00146 (rxn31283, EC 2.4.1.-)
- Dolichyl phosphate D-mannose + G00148 <=> Dolichyl phosphate + G00149 (rxn31284, EC 2.4.1.-)
- Dolichyl phosphate D-mannose + G00006 <=> Dolichyl phosphate + G10595 (rxn31303, EC 2.4.1.-)
- Dolichyl phosphate D-mannose + G10595 <=> Dolichyl phosphate + G10596 (rxn31304, EC 2.4.1.-)
- Dolichyl phosphate D-mannose + G10597 <=> Dolichyl phosphate + G00007 (rxn31305, EC 2.4.1.-)
- Dolichyl phosphate D-mannose + (GlcN)1(Ino(acyl)-P)1 <=> Dolichyl phosphate + (GlcN)1(Ino(acyl)-P)1(Man)1 (rxn31481)
- Dolichyl phosphate D-mannose + (GlcN)1(Ino(acyl)-P)1(Man)2(EtN)1(P)1 <=> Dolichyl phosphate + (GlcN)1(Ino(acyl)-P)1(Man)3(EtN)1(P)1 (rxn31482)
- Dolichyl phosphate D-mannose + (GlcNAc)2(Man)5(PP-Dol)1 <=> Dolichyl phosphate + (GlcNAc)2(Man)6(PP-Dol)1 (rxn31499)
- Dolichyl phosphate D-mannose + (GlcNAc)2(Man)6(PP-Dol)1 <=> Dolichyl phosphate + (GlcNAc)2(Man)7(PP-Dol)1 (rxn31500)
- Dolichyl phosphate D-mannose + (GlcNAc)2(Man)8(PP-Dol)1 <=> Dolichyl phosphate + (GlcNAc)2(Man)9(PP-Dol)1 (rxn31501)
- Dolichyl phosphate D-mannose + G00147 <=> Dolichyl phosphate + G00148 (rxn34312)
- Dolichyl phosphate D-mannose + PP-Dol(-a1)GlcNAc(4-b1)GlcNAc(4-b1)Man[(6-a1)Man](3-a1)Man(2-a1)Man(2-a1)Man <=> H+ + Dolichyl phosphate + PP-Dol(-a1)GlcNAc(4-b1)GlcNAc(4-b1)Man[(6-a1)Man(3-a1)Man](3-a1)Man(2-a1)Man(2-a1)Man (rxn35291)
- Dolichyl phosphate D-mannose + PP-Dol(-a1)GlcNAc(4-b1)GlcNAc(4-b1)Man[(6-a1)Man(3-a1)Man(2-a1)Man](3-a1)Man(2-a1)Man(2-a1)Man <=> H+ + Dolichyl phosphate + PP-Dol(-a1)GlcNAc(4-b1)GlcNAc(4-b1)Man[(6-a1)Man[(6-a1)Man](3-a1)Man(2-a1)Man](3-a1)Man(2-a1)Man(2-a1)Man (rxn35292)
- Dolichyl phosphate D-mannose + PP-Dol(-a1)GlcNAc(4-b1)GlcNAc(4-b1)Man[(6-a1)Man(3-a1)Man](3-a1)Man(2-a1)Man(2-a1)Man <=> H+ + Dolichyl phosphate + PP-Dol(-a1)GlcNAc(4-b1)GlcNAc(4-b1)Man[(6-a1)Man(3-a1)Man(2-a1)Man](3-a1)Man(2-a1)Man(2-a1)Man (rxn35295)
- Dolichyl phosphate D-mannose + PP-Dol(-a1)GlcNAc(4-b1)GlcNAc(4-b1)Man[(6-a1)Man[(6-a1)Man](3-a1)Man(2-a1)Man](3-a1)Man(2-a1)Man(2-a1)Man <=> H+ + Dolichyl phosphate + PP-Dol(-a1)GlcNAc(4-b1)GlcNAc(4-b1)Man[(6-a1)Man[(6-a1)Man(2-a1)Man](3-a1)Man(2-a1)Man](3-a1)Man(2-a1)Man(2-a1)Man (rxn35296)
- Dolichyl phosphate D-mannose + (GlcN)1(Ino(acyl)-P)1(Man)1(EtN)1(P)1 <=> Dolichyl phosphate + (GlcN)1(Ino(acyl)-P)1(Man)2(EtN)1(P)1 (rxn39531)
- Dolichyl phosphate D-mannose + (GlcNAc)2(Man)7(PP-Dol)1 <=> Dolichyl phosphate + (GlcNAc)2(Man)8(PP-Dol)1 (rxn39676)
- Dolichyl phosphate D-mannose + (GlcN)1(Ino(acyl)-P)1(Man)3(EtN)1(P)1 <=> Dolichyl phosphate + (GlcN)1(Ino(acyl)-P)1(Man)4(EtN)1(P)1 (rxn39789)
- Protein serine + Dolichyl phosphate D-mannose <=> Dolichyl phosphate + (Man)1(Ser/Thr)1 (rxn39838)